# NUDC
Type: protein
Organism: Homo sapiens
Identifier: Q9Y266
Protein name: Nuclear migration protein nudC

Curated causal relations that act on it:
PLK1 (Serine/threonine-protein kinase PLK1) up-regulates the activity of NUDC by phosphorylation at Ser274 (KKINPENsKLSDLDS), Ser326 (QHPEMDFsKAKFN).
  Evidence (PMID 12852857; Homo sapiens, HeLa cell): Here, we characterize the interaction between plk1 and nudc, show that plk1 phosphorylates nudc at conserved s274 and s326 residues in vitro, and present evidence that nudc is also a substrate for plk1 in vivo. Downregulation of nudc by rna interference results in multiple mitotic defects, including multinucleation and cells arrested at the midbody stage, which are rescued by ectopic expression of wild-type nudc, but not by nudc with mutations in the plk1 phosphorylation sites.